MNXR116057: methylenetetrahydrofolate dehydrogenase (NADP(+))

Reaction: a 5,10-methenyltetrahydrofolate (MNXM1101127) + NADPH (MNXM738702) = a 5,10-methylenetetrahydrofolate (MNXM162297) + NADP(+) (MNXM5)
Not balanced or not checked.
EC numbers: 1.5.1.5 (methylenetetrahydrofolate dehydrogenase (NADP(+)))

The same reaction in each source database:
- MetaCyc METHYLENETHFDEHYDROG-NADP-RXN: a 5,10-methylenetetrahydrofolate + NADP+ <=> a 5,10-methenyltetrahydrofolate + NADPH
- ModelSEED rxn47599: NADP + METHYLENE-THF-GLU-N = NADPH + 5-10-METHENYL-THF-GLU-N
